2,3-di-O-phytanyl-sn-glycerol-1-phospho-3'-sn-glycerol (cpd35897) in ModelSEED biochemistry

formula C46H94O8P, charge -1, mass 806.218; SMILES CC(C)CCC[C@@H](C)CCC[C@@H](C)CCC[C@@H](C)CCOC[C@@H](COP(=O)([O-])OC[C@H](O)CO)OCC[C@H](C)CCC[C@H](C)CCC[C@H](C)CCCC(C)C; InChIKey AFYVWQWWQKSZEV-XOXLRZKWSA-M

Synonyms: 2,3-bis-O-phytanyl-sn-glycero-1-phospho-3'-sn-glycerol; DPhGP-Gro; diphytanylglyceryl phosphoglycerol; saturated archaetidylglycerol

MetaCyc CPD-17766

Consumed in:
- 16 Oxidized-ferredoxins + 2,3-di-O-phytanyl-sn-glycerol-1-phospho-3'-sn-glycerol <=> 16 H+ + archaetidylglycerol + 16 Reduced-ferredoxins (rxn43964)
- 2 2,3-di-O-phytanyl-sn-glycerol-1-phospho-3'-sn-glycerol <=> Glycerol + glycerol-di-archaetidyl-cardiolipin (rxn58882)